Enzyme: ethylmalonyl-CoA mutase
EC 5.4.99.63
Class: Isomerases > Intramolecular transferases > Transferring other groups
Systematic name: (2R)-ethylmalonyl-CoA CoA-carbonylmutase
Also called: Ecm

Reaction
(2R)-ethylmalonyl-CoA = (2S)-methylsuccinyl-CoA

Reactions in KEGG
(2R)-Ethylmalonyl-CoA <=> (2S)-Methylsuccinyl-CoA (R09292)

Substrates
(2R)-ethylmalonyl-CoA

Products
(2S)-methylsuccinyl-CoA

Pathways
Glyoxylate and dicarboxylate metabolism (map00630)
Metabolic pathways (map01100)

Comment
The enzyme, characterized from the bacterium Rhodobacter sphaeroides, is involved in the ethylmalonyl-CoA pathway for acetyl-CoA assimilation. Requires adenosylcobalamin for activity.

Orthologs
ethylmalonyl-CoA mutase (ecm, K14447)

History
EC 5.4.99.63 created 2015

References
Erb TJ et al. Ethylmalonyl-CoA mutase from Rhodobacter sphaeroides defines a new subclade of coenzyme B12-dependent acyl-CoA mutases. J Biol Chem 283:32283-93 (2008) PMID:18819910
